A KEGG ortholog group

Functional classification
* KEGG Orthology (KO) > Not Included in Pathway or Brite > Unclassified: metabolism > Secondary metabolism

This ortholog is class III lanthionine synthetase.
KEGG ortholog K24914
Symbol: lanKC, ramC, amfT
EC: 3.13.2.4

Cross-references
* COG: COG0515

References
* O'Connor TJ et al. The ramC gene is required for morphogenesis in Streptomyces coelicolor and expressed in a cell type-specific manner under the direct control of RamR. Mol Microbiol 45:45-57 (2002) PMID:12100547
* Ueda K et al. AmfS, an extracellular peptidic morphogen in Streptomyces griseus. J Bacteriol 184:1488-92 (2002) PMID:11844785
